MNXR197444: reaction in the MetaNetX namespace

Reaction: 2 2,3,6-Trihydroxypyridine (MNXM1364774) + 2 Acceptor (MNXM8975) = Blue pigment (MNXM1372590) + 2 a reduced two electron carrier (MNXM36)
Not balanced or not checked.
Compounds:
- 2,3,6-Trihydroxypyridine (MNXM1364774; seedM:cpd02185), C5H5NO3, charge 0, SMILES O=C1CC=C(O)C(=O)N1
- Acceptor (MNXM8975; keggC:C00028)
- Blue pigment (MNXM1372590; seedM:cpd14873), C10H6N2O6, charge 0, SMILES O=C1C/C(=C2/CC(=O)C(=O)NC2=O)C(=O)NC1=O
- a reduced two electron carrier (MNXM36; metacycM:Donor-H2), H4*, charge 0, SMILES [H][*]([H])([H])[H]

The same reaction in each source database:
- ModelSEED rxn48135: 2 2,3,6-Trihydroxypyridine + 2 Acceptor = Blue pigment + 2 Donor-H2
